SORBS1 (sorbin and SH3 domain containing 1)
Signalling relations curated in SPIKE. Organism: Homo sapiens.

Upstream: PPARG activates (+) SORBS1 by transcription regulation [Baumann 2000, PMID 10734046]
Upstream: SRC activates (+) SORBS1 by phosphorylation. Mice [ 0, PMID 19891780] [Colicelli 2010, PMID 20841568]
Upstream: ABL1 regulates (effect not stated) SORBS1 by phosphorylation. Mice [ 0, PMID 19891780] [Colicelli 2010, PMID 20841568]
Downstream: SORBS1 regulates (effect not stated) VCL. Extracted automatically from Kegg XML filespath:hsa04510
Interacts with: MAP4K3 (Y2H) [PMID 20936779]; PAK2 [PMID 16374509]; MTTP (IP) [PMID 11374898]; DNM2 (IP) [PMID 19116150]; INPPL1 (Y2H) [PMID 12504111]; INSR (Y2H) [PMID 17145710]; INSM1 [PMID 12079283]; ABL1 (Y2H) [PMID 17145710]; EIF6 (Y2H) [PMID 17145710, 17353931]; SEMA6A (Y2H) [PMID 12421765]; ADAM15 [PMID 16374509]